Organism: Desulfitobacterium hafniense (strain Y51)

Sub-pathway: L-methionine from S-methyl-5-thio-alpha-D-ribose 1-phosphate
Step 1 of 6: Methylthioribose-1-phosphate isomerase, gene mtnA (DSY2603), UniProt Q24UA0, EC 5.3.1.23
  5-(methylsulfanyl)-alpha-D-ribose 1-phosphate = 5-(methylsulfanyl)-D-ribulose 1-phosphate [RHEA:19989]
  Evidence for the pathway: by sequence model

Pathway: L-methionine biosynthesis via salvage pathway (amino-acid biosynthesis) in Desulfitobacterium hafniense (strain Y51).
